Receptor: dpr6
Organism: Drosophila melanogaster

Ligands in cell-cell communication lists:
DIP-alpha: listed by FlyPhoneDB2; other; high rank; annotation
DIP-beta: listed by FlyPhoneDB2; other; high rank; annotation
DIP-lambda: listed by FlyPhoneDB2; other; high rank; annotation